Mitogen Activated Protein Kinase (MAPK) pathway signaling
Updates in Therapy for Advanced Melanoma. Bhavana P. Singh, et al. Cancers (Basel). 2016 Jan;8(1):17. PMC4728464, F1

Mitogen Activated Protein Kinase (MAPK) pathway signaling. The RAS-RAF-MEK-ERK pathway transmits signals from extracellular ligands to specific intracellular effectors. Mutations in BRAF results in a constitutively active kinase leading to unregulated growth and proliferation.

Automatic matches of the figure's words to Homo sapiens gene names (unchecked): MAP2K2, MAP2K1, MAPK1, BRAF, KRAS, MAPK3, HRAS, NRAS
